Tyrosine-protein kinase JAK3 (gene JAK3, UniProt P52333, HMDBP01358, locus 19p13.1); also called JAK-3, Janus kinase 3, L-JAK, Leukocyte janus kinase

Organism: Homo sapiens
Type: enzyme
EC: 2.7.10.2
Location: Endomembrane system; Peripheral membrane protein
General function: Involved in protein kinase activity
Specific function: Tyrosine kinase of the non-receptor type, involved in the interleukin-2 and interleukin-4 signaling pathway. Phosphorylates STAT6, IRS1, IRS2 and PI3K
Domains: Pkinase_Tyr (PF07714)

Associated metabolites:
Adenosine triphosphate; ADP

Gene Ontology:
Component: organelle; cell part; intracellular non-membrane-bounded organelle; non-membrane-bounded organelle; cytoskeleton; membrane
Function: protein tyrosine kinase activity; protein kinase activity; nucleoside binding; binding; catalytic activity; transferase activity; transferase activity, transferring phosphorus-containing groups; kinase activity; non-membrane spanning protein tyrosine kinase activity; purine nucleoside binding; adenyl ribonucleotide binding; protein binding; atp binding; adenyl nucleotide binding
Process: signal transmission via phosphorylation event; intracellular protein kinase cascade; protein amino acid phosphorylation; phosphate metabolic process; metabolic process; cellular metabolic process; phosphorus metabolic process; signal transmission; phosphorylation; signaling process

References:
PMID 15592455, PMID 19369195, PMID 15057824, PMID 17344846, PMID 10899310, PMID 12200137, PMID 8022790, PMID 7559633, PMID 8921370, PMID 8662778, PMID 15831699, PMID 7659163, PMID 9354668, PMID 9753072, PMID 10982185, PMID 14615376